MNXR200339: reaction in the MetaNetX namespace

Reaction: malonyl-CoA (MNXM1106093) + 5-methyl-3-oxohexanoyl-CoA (MNXM1560048) = CO2 (MNXM13) + 6-isobutyl-4-hydroxy-2-pyrone (MNXM14982) + 2 CoA (MNXM727276)
Mass and charge balanced.
Compounds:
- malonyl-CoA (MNXM1106093; chebi:57384), C24H33N7O19P3S, charge -5, SMILES CC(C)(COP(=O)([O-])OP(=O)([O-])OC[C@H]1O[C@@H](N2C=NC3=C2N=CN=C3N)[C@H](O)[C@@H]1OP(=O)([O-])[O-])[C@@H](O)C(=O)NCCC(=O)NCCSC(=O)CC(=O)[O-]
- 5-methyl-3-oxohexanoyl-CoA (MNXM1560048; metacycM:CPD-26442), C28H42N7O18P3S, charge -4, SMILES CC(C)CC(=O)CC(=O)SCCNC(=O)CCNC(=O)[C@H](O)C(C)(C)COP(=O)([O-])OP(=O)([O-])OC[C@H]1O[C@@H](N2C=NC3=C2N=CN=C3N)[C@H](O)[C@@H]1OP(=O)([O-])[O-]
- CO2 (MNXM13; chebi:16526), CO2, charge 0, SMILES O=C=O
- 6-isobutyl-4-hydroxy-2-pyrone (MNXM14982; metacycM:CPD-7146), C9H11O3, charge -1, SMILES CC(C)CC1=CC([O-])=CC(=O)O1
- CoA (MNXM727276; chebi:57287), C21H32N7O16P3S, charge -4, SMILES CC(C)(COP(=O)([O-])OP(=O)([O-])OC[C@H]1O[C@@H](N2C=NC3=C2N=CN=C3N)[C@H](O)[C@@H]1OP(=O)([O-])[O-])[C@@H](O)C(=O)NCCC(=O)NCCS

The same reaction in each source database:
- MetaCyc RXN-23867: malonyl-CoA + 5-methyl-3-oxohexanoyl-CoA => 6-isobutyl-4-hydroxy-2-pyrone + 2 coenzyme A + CO2
